4-nitrophenol degradation II

Organisms with evidence: Arthrobacter sp., Lysinibacillus sphaericus, Pseudomonas sp. 1-7, Rhodococcus opacus, Rhodococcus opacus SAO101 [Kitagawa04], Rhodococcus sp. PN1, Serratia sp. DS001, Sphingobium chlorophenolicum, Sphingomonas sp. UG30
Source: MetaCyc
The source copy stores no step order; order and directions below are inferred from shared metabolites.

Reaction steps:
1. 4-nitrophenol + NADH + oxygen + 2 H+ => 4-nitrocatechol + NAD+ + H2O (EC 1.14.13.29; 4-NITROPHENOL-2-MONOOXYGENASE-RXN)
   enzyme: 4-nitrophenol 2-monooxygenase [Rhodococcus sp. PN1], encoded by nphA2 (Q8RQP9) + nphA1 (Q8RQQ0)
   enzyme: 4-nitrophenol 2-monooxygenase [Rhodococcus opacus], encoded by npcA (Q6F4M8) + npcB (Q6F4M9); cofactors: FAD
2. 4-nitrocatechol + oxygen + NAD(P)H => 2-hydroxy-1,4-benzoquinone + nitrite + H2O + NAD(P)+ + H+ (EC 1.14.13.166; RXN-11965)
   enzyme: 4-nitrocatechol 4-monooxygenase [Pseudomonas sp. WBC-3], encoded by pnpA (C1I201); cofactors: FAD
   enzyme: 4-nitrocatechol 4-monooxygenase [Rhodococcus opacus], encoded by npcA (Q6F4M8) + npcB (Q6F4M9); cofactors: FAD
3. 2-hydroxy-1,4-benzoquinone + NADH + 2 H+ => hydroxyquinol + NAD+ (EC 1.6.5.7; 1.6.5.7-RXN)
   enzyme: hydroxybenzoquinone reductase [Pseudomonas sp. WBC-3], encoded by pnpB (C1I202)
   enzyme: 2-hydroxy-1,4-benzoquinone reductase [Burkholderia sp. AK-5], encoded by AB518003 (D3KVM6); inhibited by p-chloromercuribenzoate, Hg2+, Zn2+, tiron, 5,5'-dithio-bis-2-nitrobenzoate
   enzyme: hydroxybenzoquinone reductase, gene not recorded (protein 2,4,5-trichlorophenoxyacetate 1,2-dioxygenase reductase component); cofactors: FMN
4. hydroxyquinol + oxygen => 2 H+ + 2-maleylacetate (EC 1.13.11.37; RXN-10137)
   enzyme: hydroxyquinol 1,2-dioxygenase [Rhizobium sp. MTP-10005], encoded by graB (A1IIX3); cofactors: Fe3+
   enzyme: 1,2,4-trihydroxybenzene 1,2-dioxygenase [Burkholderia phenoliruptrix], encoded by tftH (Q45076)
   enzyme: hydroxyquinol 1,2-dioxygenase [Corynebacterium glutamicum], encoded by Cgl3056, Cgl1160
   enzyme: 1,2,4-trihydroxybenzene 1,2-dioxygenase, gene not recorded; inhibited by EDTA, 2,2'-dipyridyl, azide, o-phenanthroline, Ag+, Hg2+, Mg2+
   enzyme: hydroxyquinol 1,2-dioxygenase [Rhodococcus opacus], encoded by npcC (Q6F4M7)
   enzyme: hydroxyquinol 1,2-dioxygenase [Rhodococcus jostii], encoded by tsdC (Q0SFL8)
   enzyme: 1,2,4-trihydroxybenzene 1,2-dioxygenase, encoded by pnpC (C6FI44)
5. 2-maleylacetate + NAD(P)H + H+ => 3-oxoadipate + NAD(P)+ (EC 1.3.1.32; MALEYLACETATE-REDUCTASE-RXN)
   enzyme: maleylacetate reductase, encoded by pnpE (C1I208)
   enzyme: maleylacetate reductase [Burkholderia phenoliruptrix], encoded by tftE (Q45072)
   enzyme: 2-maleylacetate reductase [Ralstonia eutropha], encoded by tcpD (Q471H8)
   enzyme: maleylacetate reductase [Sphingobium japonicum], encoded by linF (SJA_C2-04820)
   enzyme: 2-maleylacetate reductase, encoded by clcE
   enzyme: maleylacetate reductase [Pseudomonas knackmussii], encoded by clcE (O30847)
   enzyme: maleylacetate reductase [Ralstonia eutropha], encoded by tfdFI (Reut_D6463)
   enzyme: maleylacetate reductase [Corynebacterium glutamicum], encoded by Cgl1159 (Q8NR93), Cgl3057 (Q8NL91)
   enzyme: maleylacetate reductase [Rhizobium sp. MTP-10005], encoded by graC (A1IIX4)
   enzyme: maleylacetate reductase [Rhodococcus jostii], encoded by tsdD (Q0SFL7)
   enzyme: maleylacetate reductase [Rhodococcus opacus], encoded by macA (O84992)
   enzyme: 2-maleylacetate reductase [Pseudomonas sp. P51], encoded by tcbF (P27101)
   enzyme: maleylacetate reductase [Sphingobium chlorophenolicum], encoded by pcpE (Q8KN40)
   enzyme: 2-maleylacetate reductase [Hydrogenophaga intermedia], encoded by MAR

Genes (28): nphA2, nphA1, npcA, npcB, pnpA, pnpB, AB518003, graB, tftH, Cgl3056, Cgl1160, npcC, tsdC, pnpC, pnpE, tftE, tcpD, linF, clcE, tfdFI, Cgl1159, graC, tsdD, macA, tcbF, pcpE, Cgl3057, MAR

Identifier: PWY-5488
Synonyms: p-nitrophenol degradation II
Pathway class: 4-Nitrophenol Degradation
Expected taxonomic range: Bacteria
Key reactions: 4-nitrophenol 2-monooxygenase
References: PMID 8250573, 8085840, 9647818, 15262926, 6477623, 8005, 17043828, 8702398, 16348446, 16233382, 22380602

Summary:
General Background

The main input of 4-nitrophenol (p-nitrophenol, PNP) into the environment is the hydrolysis of methyl parathion or parathion, which are commonly used as pesticides in agriculture (see parathion degradation). PNP is also found in industrial wastes since it is a precursor not only of of pesticides such as carbofuran, nitrofen, methyl parathion and parathion, but also of certain pharmaceuticals, plasticizers, azo dyes, explosives etc. In addition, diesel fuel and gasoline exhaust also contain PNP [Tremp93]. Because of the widespread nature of p-nitrophenol and other nitrophenols, they are considered as major pollutants by the United States Environmental Protection Agency (USEPA).

Several bacterial species have the ability to degrade 4-nitrophenol. These include Nocardia [PMID 8250573], Arthrobacter [PMID 8085840], Sphingobium chlorophenolicum and Sphingomonas sp. UG30 [Leung97], Flavobacterium [Raymond71], Burkholderia cepacia [PMID 8702398], Lysinibacillus sphaericus [PMID 9647818], Rhodococcus opacus SAO101 [PMID 15262926], Pseudomonas [PMID 8005] and Moraxella [PMID 16348446]. In general, aerobic degradation of PNP by Gram-negative bacteria is initiated by formation of 1,4-benzoquinone (see 4-nitrophenol degradation I), while the first intermediate of PNP degradation by Gram-positive bacteria is 4-nitrocatechol (this pathway). Exceptions, however, do occur. For example, Serratia sp. DS001 is a Gram-negative organism that degrades PNP via 4-nitrocatechol [PMID 17043828], and the Gram-negative bacterium Pseudomonas sp. 1-7 possesses both pathways [PMID 22380602].

About This Pathway

The key enzyme in this 4-nitrophenol degradation pathway is a two-component hydroxylase that oxidizes PNP to 4-nitrocatechol. The hydroxylase has been detected in several organisms, both Gram-positive and Gram-negative, including Nocardia [PMID 6477623], Lysinibacillus sphaericus JS905 [PMID 9647818], Rhodococcus sp. PN1 [PMID 16233382], Rhodococcus opacus SAO101 [PMID 15262926] and Serratia sp. DS001 [PMID 17043828].

Memebers of this family include two components: an oxygenase, which catalyzes the oxidation of the substrates using reduced flavins, and a reductase whose role is the replenishing of the reduced flavins. A single enzyme from this family catalyzes the first two steps of this pathway [PMID 9647818, 16233382]. The enzyme generates 1,2,4-benzenetriol and releases stoichiometric amounts of nitrite. 1,2,4-benzenetriol is then oxidized to 2-maleylacetate, which is converted to 3-oxoadipate and shuttled through the 3-oxoadipate degradation pathway to central metabolism.
